A KEGG ortholog group

Functional classification:
* KEGG Orthology (KO) > Brite Hierarchies > Protein families: genetic information processing > Spliceosome
* KEGG Orthology (KO) > Brite Hierarchies > RNA family > Non-coding RNAs
* Spliceosome > Splicing related RNAs
* Non-coding RNAs > Other eukaryotic RNA > Small Cajal body-specific RNA

Name of this ortholog: small Cajal body-specific RNA 14
KEGG ortholog K27170
Symbol: SCARNA14, U100

Genes in model organisms:
* Homo sapiens (human): SCARNA14
* Mus musculus (house mouse): Gm24289, Gm23505, Gm22433
* Rattus norvegicus (rat): Scarna14, Scarna14l2, Scarna14l1, Scarna14l3

References:
* Vitali P et al. Identification of 13 novel human modification guide RNAs. Nucleic Acids Res 31:6543-51 (2003) PMID:14602913
